hydrogen oxidation I (aerobic) (MetaCyc pathway; reactions matched in BKMS-react)

- hydrogen dehydrogenase (EC 1.12.1.2); cytochrome-c3 hydrogenase (EC 1.12.2.1); hydrogenase (acceptor) (EC 1.12.99.6) [Escherichia coli K-12 hyaB, hybC, hyaA, hybO]: H2 + acceptor = reduced acceptor
   note: natural substrates, generic
   ids: KEGG R07182; MetaCyc RXN0-4141; BRENDA BR40488
Gene names in square brackets are Swiss-Prot proteins with that EC number.